# C1y-C1y:*-*:C1b+C1y+O2x-C1b+C1y+O2x; C1y-C1y:*-*:C1y+C1y+O1a-C1y+C1y+O1a; C1y-C1y:*-*:C1y+C1y+O1a-C1y+C1y+O1a; C1y-C1y:N1b+*-*+O1a:C1y+C1y-C1y+C1y; O2c-O1c:P1b-*:P1b-P1b
KEGG reaction class RC02897 (atom-type changes at the reaction centre, the different atoms and the matched atoms)

Substrate-product pairs
* D-Glucose 1-phosphate / NDP-N-methyl-L-glucosamine

Reactions
* D-Glucose 1-phosphate + Nucleoside triphosphate + Amino group donor + Activated methyl group <=> NDP-N-methyl-L-glucosamine + Orthophosphate (R05512)
